omipalisib
Type: synthetic organic

Targets:
- mechanistic target of rapamycin kinase [MTOR] (inhibitor, inhibition; pKi 6.5-6.7; human; PMID 24900173)
- phosphatidylinositol-4,5-bisphosphate 3-kinase catalytic subunit alpha [PIK3CA] (inhibitor, inhibition, selective; pKi 7.7; human; PMID 24900173)
- phosphatidylinositol-4,5-bisphosphate 3-kinase catalytic subunit beta [PIK3CB] (inhibitor, inhibition; pKi 6.9; human; PMID 24900173)
- phosphatidylinositol-4,5-bisphosphate 3-kinase catalytic subunit delta [PIK3CD] (inhibitor, inhibition; pKi 7.2; human; PMID 24900173)
- phosphatidylinositol-4,5-bisphosphate 3-kinase catalytic subunit gamma [PIK3CG] (inhibitor, inhibition; pKi 7.6; human; PMID 24900173)